Curated chemical-gene interactions, Comparative Toxicogenomics Database
Organism: Homo sapiens

The compound results in decreased activity of protein:
- CYP1A2, CYP2C19, CYP2C9 (PMID 29753067)

Compound: lonchocarpine (MeSH C000620431)
